MNXR113990: 6-deoxocastasterone,NADPH---hemoprotein reductase:oxygen oxidoreductase (castasterone-forming)

Reaction: 2 [Reduced NADPH---hemoprotein reductase] (MNXM728239) + 6-Deoxocastasterone (MNXM735211) + 2 O2 (MNXM735438) = 2 [Oxidized NADPH---hemoprotein reductase] (MNXM729103) + Castasterone (MNXM736444) + 3 H2O (WATER)
Not balanced or not checked.
Compounds:
- [Reduced NADPH---hemoprotein reductase] (MNXM728239; keggC:C03024)
- 6-Deoxocastasterone (MNXM735211; keggC:C15802), C28H50O4, charge 0, SMILES CC(C)[C@H](C)[C@@H](O)[C@H](O)[C@@H](C)[C@H]1CCC2[C@@H]3CC[C@H]4C[C@H](O)[C@H](O)C[C@]4(C)[C@H]3CC[C@@]21C
- O2 (MNXM735438; chebi:15379), O2, charge 0, SMILES O=O
- [Oxidized NADPH---hemoprotein reductase] (MNXM729103; keggC:C03161)
- Castasterone (MNXM736444; keggC:C15794), C28H48O5, charge 0, SMILES CC(C)[C@H](C)[C@@H](O)[C@H](O)[C@@H](C)[C@H]1CCC2[C@@H]3CC(=O)[C@H]4C[C@H](O)[C@H](O)C[C@]4(C)[C@H]3CC[C@@]21C
- H2O (WATER; mnx:WATER), H2O, charge 0, SMILES [H]O[H]
EC numbers: 1.14.14.179 (brassinosteroid 6-oxygenase)

The same reaction in each source database:
- KEGG R10669 (6-deoxocastasterone,NADPH---hemoprotein reductase:oxygen oxidoreductase (castasterone-forming)): 6-Deoxocastasterone + 2 Oxygen + 2 [Reduced NADPH---hemoprotein reductase] <=> Castasterone + 3 H2O + 2 [Oxidized NADPH---hemoprotein reductase]
